HPSE2 (Homo sapiens): relations recorded in Comparative Toxicogenomics Database
Gene-to-gene relations here were derived automatically, often by joining two papers through a shared chemical. They need not mean that one gene acts on the other.

HPSE2 has its expression controlled by NOG [PMID 27188386].
HPSE2 is affected by 15-acetyldeoxynivalenol [PMID 23792671]; 17beta-estradiol [PMID 31614463]; Aflatoxin B2 alpha [PMID 30157460]; Resveratrol [PMID 23557933]; aflatoxin B1 [PMID 27153756, 30157460]; benzo[a]pyrene [PMID 27901495, 30157460]; benzo[e]pyrene [PMID 30157460]; bis(2-ethylhexyl) phthalate [PMID 31163220]; bisphenol A [PMID 31601247]; dorsomorphin [PMID 27188386]; fulvestrant [PMID 31601247]; methapyrilene [PMID 30157460]; paracetamol [PMID 26690555]; perfluorooctane-1-sulfonic acid [PMID 35266797]; phenylmercury acetate [PMID 27188386]; valproic acid [PMID 24935251].